Relations of Homo sapiens RPS29P11 in Comparative Toxicogenomics Database, through Pathway Commons

RPS29P11 is affected by chloropicrin [PMID 26352163].